AURKA: innate immunity interactions
Curated in InnateDB. Organism: Homo sapiens.

APP physically associates with AURKA (STK6) (physical association). protein array, PMID 21832049